# SEC-C motif domain protein
KEGG ortholog K09858

[Functional classification]
KEGG Orthology (KO) > Not Included in Pathway or Brite > Poorly characterized > General function prediction only

[Genes in model organisms]
Escherichia coli K-12 MG1655: ychJ
Pseudomonas aeruginosa PAO1: PA1039

[Cross-references]
COG: COG3012

[References]
Nagy PL et al. purU, a source of formate for purT-dependent phosphoribosyl-N-formylglycinamide synthesis. J Bacteriol 175:7066-73 (1993) PMID:8226647
